USV1 regulon
Saccharomyces cerevisiae S288c, YEASTRACT+

Systematic name: YPL230W
Product: Usv1p
Targets: 136 genes: 48 with DNA binding evidence, 89 with expression evidence, 1 with both
Sign: positive means that the factor raises the gene's expression

Chip-on-chip (direct evidence; Harbison 2004, PMID 15343339). Strain S288c. Condition: YPD medium; mid-log phase. Genes bound (3):
MIL1, CHC1, POX1

ChIP (direct evidence; PMID 38047643). Strain 288C. Condition: YNB medium. Genes bound (3):
GLN3, GAT1, HIP1

ChIP (direct evidence; PMID 38047643). Strain 288C. Condition: YNB medium + Eaf3 over-expression. Genes bound (3):
GLN3, GAT1, HIP1

Chip-on-chip (direct evidence; Lee 2002, PMID 12399584). Strain S288c. Condition: YPD medium; mid-log phase. Genes bound (42):
AMN1, ERT1, ADH7, PHO2, SLC1, MLG1, PDS1, SKP1, YPR1, LPP1, SBH1, BRR2, RPL22B, DUG1, YFR054C, YAP3, OSH3, APE4, HOS4, CDC6, SOR1, LST4, KKQ8, MIC60, SDO1,
TMA7, LUG1, GAB1, TRS130, YNR068C, MRPL23, YOR318C, PDR10, YPL185W, AIM45, URN1, MYO4, TFC3, YAR070C, YEL1, GAL10, KAR2

Northern blot - wt vs TF mutant (indirect evidence; Hlynialuk 2008, PMID 18667581). Strain S288c. Condition: YD (rich medium) glycerol as carbon source. Genes positively regulated (3):
CIT2, FBP1, IDH1

lacZ - wt vs TF mutant (indirect evidence; Hlynialuk 2008, PMID 18667581). Strain S288c. Condition: YD (rich medium) acetate as carbon source. Genes positively regulated (1):
ADY2

lacZ - wt vs TF mutant (indirect evidence; Hlynialuk 2008, PMID 18667581). Strain S288c. Condition: YP galactose 1,2 M NaCl. Genes positively regulated (1):
ENA1

Northern blot - wt vs TF mutant (indirect evidence; Hlynialuk 2008, PMID 18667581). Strain S288c. Condition: YD (rich medium) acetate as carbon source. Genes positively regulated (1):
ACS1

Microarray analysis - WT vs TF Deletion (indirect evidence; Reimand 2010, PMID 20385592). Strain BY4741; S288C; R1158. Condition: Standard YPD conditions Dataset ewxtracted from The Longhorn Array Database (LAD). Transcription factor gene deletion. Genes negatively regulated (24):
RXT2, IFA38, PCS60, SFA1, PHM6, TAN1, SPL2, RPL17B, SMT1, RFC2, THI11, SOR1, EAP1, RQT4, TOP3, RPS28B, RCH1, CNM67, NFI1, RPS28A, YPR148C, POP5, YBR053C, CSH1

Microarray analysis - WT vs TF Deletion (indirect evidence; Reimand 2010, PMID 20385592). Strain BY4741; S288C; R1158. Condition: Standard YPD conditions Dataset ewxtracted from The Longhorn Array Database (LAD). Transcription factor gene deletion. Genes positively regulated (59):
YPT10, PEX7, YDR544C, CYC7, SMB1, BUD9, VHT1, PTI1, MRP4, TCD1, PCL5, YHR217C, UBP7, CPS1, ATP2, PTM1, MMM1, EMP70, GAA1, ALT1, APC2, YLR162W, YLR278C, SPP382, YLR462W,
ERO1, PML39, ALO1, VRL1, MSN2, STV1, YMR085W, INP2, HSC82, EFR3, GAS3, UBP8, YNL338W, VNX1, MCK1, HEF3, MCH4, YOL057W, WHI2, MSA1, PYK2, MNE1, MSC6, FRE5, HSP82,
USV1, PCL8, NAB3, GCR1, TIM50, SVL3, SWI1, YBL109W, YAL069W
